PA 132 (cpd23963) in ModelSEED biochemistry

formula C15H15O5, charge -1, mass 276.0; SMILES CC1=C[C@@]23[C@H](C=C(C(=O)[O-])[C@@H]2COC(=O)[C@]32CO2)[C@@H]1C; InChIKey NUPNVWUYFVEAIT-UJJBCWTCSA-M

Synonyms: (2R,4a'S,7'S,7a'R,9a'R)-6',7'-dimethyl-3'-oxo-1',7',7a',9a'-tetrahydrospiro[oxirane-2,4'-pentaleno[1,6a-c]pyran]-9'-carboxylate; arenaemycin E; pentalenolactone; pentalenolactone anion

MetaCyc CPD-13619; ChEBI 70790

Formed in:
- H2O [inside] + ATP [inside] + PA 132 [inside] => ADP [inside] + Phosphate [inside] + H+ [inside] + PA 132 [outside] (rxn18747, EC 3.6.3.44)
- NADPH + O2 + H+ + pentalenolactone F => 2 H2O + NADP + PA 132 (rxn23081, EC 1.14.13.-)
- O2 + 2 H+ + pentalenolactone F + 2 Reduced-ferredoxins <=> 2 H2O + PA 132 + 2 Oxidized-ferredoxins (rxn47874, EC 1.14.19.8)
- O2 + 2 H+ + pentalenolactone F + 2 reduced [2Fe-2S]-[ferredoxin] <=> 2 H2O + PA 132 + 2 oxidized [2Fe-2S]-[ferredoxin] (rxn50285)